MSH3 (mutS homolog 3 (E. coli))
Signalling relations curated in SPIKE. Organism: Homo sapiens.

Member of: MUTS homologs (family); MutS-beta complex (complex)
Upstream: ATM regulates (effect not stated) MSH3 by phosphorylation [Matsuoka 2007, PMID 17525332]
Interacts with: DBP [PMID 15140983]; PCNA (IP) [PMID 11274057, 18157157]; MSH2 (Y2H) [PMID 9774676, 17145710]